Alternate Carbon Metabolism in Escherichia coli str. K-12 substr. MG1655
Subsystem of Ecoli-GEM, a genome-scale metabolic model of Escherichia coli str. K-12 substr. MG1655. It holds 232 reactions and 231 genes.

reaction | equation | compartment | EC | gene rule | PMID
1,3-propanediol dehydrogenase | 3-Hydroxypropanal + H+ + Nicotinamide adenine dinucleotide phosphate - reduced ⇌ 1,3-Propanediol + Nicotinamide adenine dinucleotide phosphate | cytosol | - | yqhD | -
2 deoxyglucose 6 phosphatase | 2 Deoxy D glucose 6 phosphate + H2O → 2 Deoxy D glucose + Phosphate | cytosol | 3.1.3.68 | yigL or hxpB or hxpA or cof | -
2-hydroxyethyldisulfide reductase | 2-hydroxyethyldisulfide + 2 Reduced glutathione → Oxidized glutathione + 2 Mercaptoethanol | cytosol | - | yghU or yfcG | -
2-hydroxycyclohepta-1,4,6-triene-1-carboxyl-CoA thioesterase | 2-hydroxycyclohepta-1,4,6-triene-1-carboxyl-CoA + H2O → 2-hydroxycyclohepta-1,4,6-triene-1-carboxylate + Coenzyme A | cytosol | - | paaY | -
3-hydroxycinnamate hydroxylase | 3-hydroxycinnamic acid + H+ + Nicotinamide adenine dinucleotide - reduced + O2 → 2,3-dihydroxicinnamic acid + H2O + Nicotinamide adenine dinucleotide | cytosol | 1.14.13.127 | mhpA | -
2,3-dihydroxycinnamate 1,2-dioxygenase | 2,3-dihydroxicinnamic acid + O2 → H+ + 2-hydroxy-6-ketononatrienedioate | cytosol | 1.13.11.16 | mhpB | -
2-hydroxy-6-ketononotrienedioate hydrolase | H2O + 2-hydroxy-6-ketononatrienedioate → Fumarate + H+ + 2-Oxopent-4-enoate | cytosol | 3.7.1.14 | mhpC | -
2-oxopent-4-enoate hydratase | H2O + 2-Oxopent-4-enoate → 4-Hydroxy-2-oxopentanoate | cytosol | 4.2.1.80 | mhpD | -
4-hydroxy-2-oxopentanoate aldolase | 4-Hydroxy-2-oxopentanoate → Acetaldehyde + Pyruvate | cytosol | 4.1.3.39, 4.1.2.n4 | mhpE | -
Aldehyde dehydrogenase (acetaldehyde, NADP) | Acetaldehyde + H2O + Nicotinamide adenine dinucleotide phosphate → Acetate + 2 H+ + Nicotinamide adenine dinucleotide phosphate - reduced | cytosol | 1.2.1.4, 1.2.1.-, 1.2.1.5 | aldB or yqhD or yghA or ybbO or ahr | -
2-dehydro-3-deoxy-D-arabinonate Aldolase | 2-dehydro-3-deoxy-D-arabinonate ⇌ Glycolaldehyde + Pyruvate | cytosol | - | yjhH or yagE | -
2-dehydro-3-deoxy-6-phosphogalactonate aldolase | 2-Dehydro-3-deoxy-D-galactonate 6-phosphate ⇌ Glyceraldehyde 3-phosphate + Pyruvate | cytosol | 4.1.2.21, 4.1.2.55 | dgoA | -
Glyceraldehyde-3-phosphate phosphatase | Glyceraldehyde 3-phosphate + H2O → D-Glyceraldehyde + Phosphate | cytosol | - | hxpB | -
Alcohol dehydrogenase (glycerol) | D-Glyceraldehyde + H+ + Nicotinamide adenine dinucleotide - reduced ⇌ Glycerol + Nicotinamide adenine dinucleotide | cytosol | 1.1.1.72, 1.1.1.21 | adhP or adhE | -
Glycerol dehydrogenase | Glycerol + Nicotinamide adenine dinucleotide → Dihydroxyacetone + H+ + Nicotinamide adenine dinucleotide - reduced | cytosol | 1.1.1.6 | gldA | -
Dihydroxyacetone phosphotransferase | Dihydroxyacetone + Phosphoenolpyruvate → Dihydroxyacetone phosphate + Pyruvate | cytosol | 2.7.1.121 | dhaK and dhaM and ptsI and ptsH and dhaL | -
Alkaline phosphatase | Dihydroxyacetone phosphate + H2O → Dihydroxyacetone + Phosphate | cytosol | 3.1.3.2, 3.1.3.1 | yqaB | -
L-fuculose 1-phosphate aldolase | L-Fuculose 1-phosphate ⇌ Dihydroxyacetone phosphate + L-Lactaldehyde | cytosol | 4.1.2.17 | ygbL or fucA | -
Glycerol-3-phosphate dehydrogenase (NADP) | Glycerol 3-phosphate + Nicotinamide adenine dinucleotide phosphate ⇌ Dihydroxyacetone phosphate + H+ + Nicotinamide adenine dinucleotide phosphate - reduced | cytosol | 1.1.1.94 | gpsA | -
Rhamnulose-1-phosphate aldolase | L-Rhamnulose 1-phosphate ⇌ Dihydroxyacetone phosphate + L-Lactaldehyde | cytosol | 4.1.2.19 | rhaD | -
Tagatose-bisphosphate aldolase | D-Tagatose 1,6-biphosphate ⇌ Dihydroxyacetone phosphate + Glyceraldehyde 3-phosphate | cytosol | 4.1.2.40 | (kbaZ and kbaY) or (gatZ and gatY) | -
Lactaldehyde dehydrogenase | H2O + L-Lactaldehyde + Nicotinamide adenine dinucleotide → 2 H+ + L-Lactate + Nicotinamide adenine dinucleotide - reduced | cytosol | 1.2.1.22 | aldA | -
Lacaldehyde reductase (S-propane-1,2-diol forming) | H+ + L-Lactaldehyde + Nicotinamide adenine dinucleotide - reduced ⇌ (S)-Propane-1,2-diol + Nicotinamide adenine dinucleotide | cytosol | 1.1.1.77 | fucO | -
Lacaldehyde reductase (S-propane-1,2-diol forming) | H+ + L-Lactaldehyde + Nicotinamide adenine dinucleotide phosphate - reduced → (S)-Propane-1,2-diol + Nicotinamide adenine dinucleotide phosphate | cytosol | - | yahK | -
2-keto-3-deoxy-L-rhamnonate aldolase | 2-dehydro-3-deoxy-L-rhamnonate ⇌ L-Lactaldehyde + Pyruvate | cytosol | - | yfaU | -
Methylisocitrate lyase | Methylisocitrate ⇌ Pyruvate + Succinate | cytosol | 4.1.3.30 | prpB | -
Propanoyl-CoA: succinate CoA-transferase | Propanoyl-CoA + Succinate → Propionate (n-C3:0) + Succinyl-CoA | cytosol | 2.8.3.1 | scpC | -
Acetate-CoA ligase (ADP-forming) | ATP + Coenzyme A + Propionate (n-C3:0) → ADP + Phosphate + Propanoyl-CoA | cytosol | 6.2.1.13 | acs or prpE | -
2-methylcitrate synthase | H2O + Oxaloacetate + Propanoyl-CoA → 2-Methylcitrate + Coenzyme A + H+ | cytosol | 2.3.3.5 | prpC | -
2-methylcitrate dehydratase | 2-Methylcitrate → Cis-2-Methylaconitate + H2O | cytosol | 4.2.1.79 | prpD | -
2-methylisocitrate dehydratase | Cis-2-Methylaconitate + H2O ⇌ Methylisocitrate | cytosol | 4.2.1.99 | acnB | -
Propanoyl-CoA:NADP+ 2-oxidoreductase | Nicotinamide adenine dinucleotide phosphate + Propanoyl-CoA ⇌ H+ + Nicotinamide adenine dinucleotide phosphate - reduced + Propenoyl-CoA | cytosol | 1.3.1.-, 1.3.1.84 | yhdH | -
Phosphate acetyltransferase | Phosphate + Propanoyl-CoA → Coenzyme A + Propanoyl phosphate | cytosol | 2.3.1.8, 2.3.1.222 | pta | -
Propionate kinase | ADP + Propanoyl phosphate ⇌ ATP + Propionate (n-C3:0) | cytosol | 2.7.2.15 | tdcD | -
Methylmalonyl-CoA mutase | Succinyl-CoA → (S)-Methylmalonyl-CoA | cytosol | - | scpA | -
Methylmalonyl-CoA decarboxylase | H+ + (S)-Methylmalonyl-CoA → CO2 + Propanoyl-CoA | cytosol | 4.1.1.9, 4.1.1.41 | scpB | -
Glycerol kinase | ATP + Glycerol → ADP + Glycerol 3-phosphate + H+ | cytosol | 2.7.1.30 | glpK | -
Glycerol-3-phosphatase | Glycerol 3-phosphate + H2O → Glycerol + Phosphate | cytosol | 3.1.3.2, 3.1.3.21 | ybiV or umpH | -
3-Hydroxypropanal Dehydrogenase | 3-Hydroxypropanal + H2O + Nicotinamide adenine dinucleotide → 3-Hydroxypropanoate + 2 H+ + Nicotinamide adenine dinucleotide - reduced | cytosol | - | puuC | -
3-(3-hydroxy-phenyl)propionate hydroxylase | 3-(3-hydroxy-phenyl)propionate + H+ + Nicotinamide adenine dinucleotide - reduced + O2 → 3-(2,3-Dihydroxyphenyl)propanoate + H2O + Nicotinamide adenine dinucleotide | cytosol | 1.14.13.127 | mhpA | -
2,3-dihydroxypheylpropionate 1,2-dioxygenase | 3-(2,3-Dihydroxyphenyl)propanoate + O2 → H+ + 2-Hydroxy-6-oxonona-2,4-diene-1,9-dioate | cytosol | 1.13.11.16 | mhpB | -
2-hydroxy-6-ketonona-2,4-dienedioic acid hydrolase | H2O + 2-Hydroxy-6-oxonona-2,4-diene-1,9-dioate → H+ + 2-Oxopent-4-enoate + Succinate | cytosol | 3.7.1.14 | mhpC | -
Arabinose-5-phosphate isomerase | D-Ribulose 5-phosphate ⇌ D-Arabinose 5-phosphate | cytosol | 5.3.1.13 | kdsD or gutQ | -
Alpha-amylase | 1,4-alpha-D-glucan → Maltohexaose | cytosol | - | amyA | -
Amylomaltase (maltohexaose) | Maltose + Maltohexaose → D-Glucose + Maltoheptaose | cytosol | 2.4.1.25 | malQ | -
D-glucose O-acetyltransferase | Acetyl-CoA + D-Glucose ⇌ 6-Acetyl-D-glucose + Coenzyme A | cytosol | 2.3.1.79 | maa | -
Maltodextrin glucosidase (maltoheptaose) | H2O + Maltoheptaose → D-Glucose + Maltohexaose | cytosol | 3.2.1.20 | malZ | -
Maltodextrin glucosidase (maltohexaose) | H2O + Maltohexaose → D-Glucose + Maltopentaose | cytosol | 3.2.1.20 | malZ | -
Amylomaltase (maltopentaose) | Maltose + Maltopentaose → D-Glucose + Maltohexaose | cytosol | 2.4.1.25 | malQ | -
Maltodextrin phosphorylase (maltohexaose) | Maltohexaose + Phosphate ⇌ D-Glucose 1-phosphate + Maltopentaose | cytosol | 2.4.1.1 | malP | -
Maltodextrin phosphorylase (maltopentaose) | Maltopentaose + Phosphate ⇌ D-Glucose 1-phosphate + Maltotetraose | cytosol | 2.4.1.1 | malP | -
Maltodextrin phosphorylase (maltoheptaose) | Maltoheptaose + Phosphate ⇌ D-Glucose 1-phosphate + Maltohexaose | cytosol | 2.4.1.1 | malP | -
Phosphoglucomutase | D-Glucose 1-phosphate ⇌ D-Glucose 6-phosphate | cytosol | 5.4.2.2, 5.4.2.8, 5.4.2.5 | yqaB or pgm or ycjU | -
Fructoselysine phosphate deglycase | Fructoselysine Phosphate + H2O ⇌ D-Glucose 6-phosphate + L-Lysine | cytosol | - | frlB | -
Alpha,alpha-trehalose-phosphate synthase (UDP-forming) | D-Glucose 6-phosphate + UDPglucose → H+ + Alpha,alpha'-Trehalose 6-phosphate + UDP | cytosol | 2.4.1.15 | otsA | -
Trehalose-6-phosphate hydrolase | H2O + Alpha,alpha'-Trehalose 6-phosphate → D-Glucose 6-phosphate + D-Glucose | cytosol | 3.2.1.93, 3.2.1.122 | treC | -
Trehalose-phosphatase | H2O + Alpha,alpha'-Trehalose 6-phosphate → Phosphate + Trehalose | cytosol | 3.1.3.12 | otsB | -
Alpha,alpha-trehalase | H2O + Trehalose → 2 D-Glucose | cytosol | 3.2.1.28 | treF | -
UDPglucose--hexose-1-phosphate uridylyltransferase | Alpha-D-Galactose 1-phosphate + UDPglucose ⇌ D-Glucose 1-phosphate + UDPgalactose | cytosol | 2.7.7.12 | galT | -
UDPglucose 4-epimerase | UDPglucose ⇌ UDPgalactose | cytosol | 5.1.3.2 | galE | -
Amylomaltase (maltotetraose) | Maltose + Maltotetraose → D-Glucose + Maltopentaose | cytosol | 2.4.1.25 | malQ | -
Maltodextrin glucosidase (maltopentaose) | H2O + Maltopentaose → D-Glucose + Maltotetraose | cytosol | 3.2.1.20, 3.2.1.74 | malZ | -
Maltodextrin glucosidase (maltotetraose) | H2O + Maltotetraose → D-Glucose + Maltotriose | cytosol | - | malZ | -
Amylomaltase (maltotriose) | Maltose + Maltotriose → D-Glucose + Maltotetraose | cytosol | 2.4.1.25 | malQ | -
Maltodextrin glucosidase (maltotriose) | H2O + Maltotriose → D-Glucose + Maltose | cytosol | 3.2.1.20 | malZ | -
Maltose O-acetyltransferase | Acetyl-CoA + Maltose ⇌ Acetyl-maltose + Coenzyme A | cytosol | 2.3.1.79 | maa | -
Alpha-amylase (periplasm) | 1,4-alpha-D-glucan → Maltohexaose | periplasm | - | malS | -
Arbutin 6-phosphate glucohydrolase | Arbutin 6-phosphate + H2O → D-Glucose 6-phosphate + Hydroquinone | cytosol | 3.2.1.86 | bglA or bglB or ascB | -
N-acetylmuramate 6-phosphate hydrolase | N-acetylmuramate 6-phosphate + H2O → N-Acetyl-D-glucosamine 6-phosphate + D-Lactate | cytosol | 4.2.1.126 | murQ | -
N-acetylglucosamine-6-phosphate deacetylase | N-Acetyl-D-glucosamine 6-phosphate + H2O → Acetate + D-Glucosamine 6-phosphate | cytosol | 3.5.1.25 | nagA | -
Glucosamine-6-phosphate deaminase | D-Glucosamine 6-phosphate + H2O → D-Fructose 6-phosphate + Ammonium | cytosol | 3.5.99.6 | nagB | -
Allulose 6-phosphate epimerase | Allulose 6-phosphate ⇌ D-Fructose 6-phosphate | cytosol | 5.1.3.- | alsE | -
D-fructose 6-phosphate phosphatase | D-Fructose 6-phosphate + H2O → D-Fructose + Phosphate | cytosol | - | ybiV or yidA or yqaB or hxpA or yigL | -
Hexokinase (D-fructose:ATP) | ATP + D-Fructose → ADP + D-Fructose 6-phosphate + H+ | cytosol | 2.7.1.1, 2.7.1.4 | mak | -
Mannitol-1-phosphate 5-dehydrogenase | D-Mannitol 1-phosphate + Nicotinamide adenine dinucleotide ⇌ D-Fructose 6-phosphate + H+ + Nicotinamide adenine dinucleotide - reduced | cytosol | 1.1.1.17 | mtlD | -
Mannose-6-phosphate isomerase | D-Mannose 6-phosphate ⇌ D-Fructose 6-phosphate | cytosol | 5.3.1.8 | manA | -
Sorbitol-6-phosphate dehydrogenase | Nicotinamide adenine dinucleotide + D-Sorbitol 6-phosphate ⇌ D-Fructose 6-phosphate + H+ + Nicotinamide adenine dinucleotide - reduced | cytosol | 1.1.1.140 | srlD | -
N-acetylmannosamine 6-phosphate epimerase | N-Acetyl-D-mannosamine 6-phosphate ⇌ N-Acetyl-D-glucosamine 6-phosphate | cytosol | 5.1.3.9 | nanE | -
N-Acetylneuraminate lyase | N-Acetylneuraminate → N-Acetyl-D-mannosamine + Pyruvate | cytosol | 4.1.3.3 | nanA | -
N-acetyl-D-mannosamine kinase | N-Acetyl-D-mannosamine + ATP → N-Acetyl-D-mannosamine 6-phosphate + ADP + H+ | cytosol | 2.7.1.60 | nanK | -
Adenosine hydrolase | Adenosine + H2O → Adenine + D-Ribose | cytosol | 3.2.2.8, 3.2.2.7, 3.2.2.1 | rihC | -
Ribokinase | ATP + D-Ribose → ADP + H+ + Alpha-D-Ribose 5-phosphate | cytosol | 2.7.1.15 | rbsK | -
Phosphopentomutase | Alpha-D-Ribose 1-phosphate ⇌ Alpha-D-Ribose 5-phosphate | cytosol | 5.4.2.7, 5.4.2.2 | deoB | -
Ribose 5-phosphate phosphatase | H2O + Alpha-D-Ribose 5-phosphate → Phosphate + D-Ribose | cytosol | - | ybiV or yqaB or umpH or hxpA or yidA | -
Aldehyde dehydrogenase (phenylacetaldehyde, NAD) | H2O + Nicotinamide adenine dinucleotide + Phenylacetaldehyde ⇌ 2 H+ + Nicotinamide adenine dinucleotide - reduced + Phenylacetic acid | cytosol | 1.2.1.5, 1.2.1.39 | feaB | -
Phenylacetate-CoA ligase | ATP + Coenzyme A + Phenylacetic acid → AMP + Phenylacetyl-CoA + Diphosphate | cytosol | 6.2.1.30 | paaK | -
Ring 1,2-phenylacetyl-CoA epoxidase (NADPH) | H+ + Nicotinamide adenine dinucleotide phosphate - reduced + O2 + Phenylacetyl-CoA → H2O + Nicotinamide adenine dinucleotide phosphate + Ring 1,2-epoxyphenylacetyl-CoA | cytosol | - | paaD and paaA and paaE and paaB and paaC | -
Ring 1,2-epoxyphenylacetyl-CoA isomerase (oxepin-CoA forming) | Ring 1,2-epoxyphenylacetyl-CoA ⇌ 2-oxepin-2(3H)-ylideneacetyl-CoA | cytosol | - | paaG | -
Oxepin-CoA hydrolase/ 3-oxo-5,6-dehydrosuberyl-CoA semialdehyde dehydrogenase (NADP+) | 2-oxepin-2(3H)-ylideneacetyl-CoA + 2 H2O + Nicotinamide adenine dinucleotide phosphate → 3-oxo-5,6-dehydrosuberyl-CoA + 2 H+ + Nicotinamide adenine dinucleotide phosphate - reduced | cytosol | - | paaZ | -
3-oxo-5,6-dehydrosuberyl-CoA thiolase | 3-oxo-5,6-dehydrosuberyl-CoA + Coenzyme A → 2,3-dehydroadipyl-CoA + Acetyl-CoA | cytosol | 2.3.1.223 | paaJ and paaG | -
2,3-dehydroadipyl-CoA hydratase | 2,3-dehydroadipyl-CoA + H2O ⇌ (3S)-3-Hydroxyadipyl-CoA | cytosol | 4.2.1.17 | paaF | -
3-hydroxyadipyl-CoA dehydrogenase (NAD+) | (3S)-3-Hydroxyadipyl-CoA + Nicotinamide adenine dinucleotide ⇌ H+ + Nicotinamide adenine dinucleotide - reduced + 3-Oxoadipyl-CoA | cytosol | 1.1.1.35, 1.1.1.157 | paaH | -
3-oxoadipyl-CoA thiolase | Coenzyme A + 3-Oxoadipyl-CoA → Acetyl-CoA + Succinyl-CoA | cytosol | 2.3.1.16, 2.3.1.174 | paaJ | -
Acetyl-CoA:acetoacetyl-CoA transferase | Acetoacetate + Acetyl-CoA → Acetoacetyl-CoA + Acetate | cytosol | 2.8.3.9, 2.8.3.8 | (atoA and atoD) or ydiF | -
Acetyl-CoA:butyrate-CoA transferase | Acetyl-CoA + Butyrate (n-C4:0) → Acetate + Butanoyl-CoA | cytosol | 2.8.3.8 | atoA and atoD | -
Acetyl-CoA:hexanoate-CoA transferase | Acetyl-CoA + Hexanoate (n-C6:0) → Acetate + Hexanoyl-CoA (n-C6:0CoA) | cytosol | 2.8.3.8 | atoA and atoD | -
Phenylacetyl-CoA thioesterase | H2O + Phenylacetyl-CoA → Coenzyme A + H+ + Phenylacetic acid | cytosol | - | paaI | -
Aldehyde dehydrogenase (propanal, NADP) | H2O + Nicotinamide adenine dinucleotide phosphate + Propanal → 2 H+ + Nicotinamide adenine dinucleotide phosphate - reduced + Propionate (n-C3:0) | cytosol | - | aldB or ahr or yqhD | -
Aldehyde dehydrogenase (butanal, NAD) | Butanal + H2O + Nicotinamide adenine dinucleotide → Butyrate (n-C4:0) + 2 H+ + Nicotinamide adenine dinucleotide - reduced | cytosol | - | - | -
Allose kinase | D-Allose + ATP → ADP + D-Allose 6-phosphate + H+ | cytosol | 2.7.1.55 | alsK | -
Allose 6-phosphate isomerase | D-Allose 6-phosphate ⇌ Allulose 6-phosphate | cytosol | 5.3.1.6 | rpiB | -
Altronate hydrolase | D-Altronate → 2-Dehydro-3-deoxy-D-gluconate + H2O | cytosol | 4.2.1.7 | uxaA | -
2-dehydro-3-deoxygluconokinase | 2-Dehydro-3-deoxy-D-gluconate + ATP → 2-Dehydro-3-deoxy-D-gluconate 6-phosphate + ADP + H+ | cytosol | 2.7.1.45, 2.7.1.178 | kdgK | -
L-fucose isomerase | D Arabinose ⇌ D-Ribulose | cytosol | 5.3.1.3 | fucI | -
L-arabinose isomerase | L-Arabinose ⇌ L-Ribulose | cytosol | 5.3.1.4, 5.3.1.5 | araA | -
L-ribulokinase (L-ribulose) | ATP + L-Ribulose → ADP + H+ + L-Ribulose 5-phosphate | cytosol | 2.7.1.16 | araB | -
L-ribulose-phosphate 4-epimerase | L-Ribulose 5-phosphate ⇌ D-Xylulose 5-phosphate | cytosol | 5.1.3.4 | araD or ulaF or sgbE | -
?-D-ribose 1-methylphosphonate 5-triphosphate synthase | ATP + Methylphosphonic acid → Adenine + ?-D-ribose-1-methylphosphonate-5-triphosphate | cytosol | - | phnL and phnH and phnI and phnG | -
RPnTP hydrolase | H2O + ?-D-ribose-1-methylphosphonate-5-triphosphate → H+ + Diphosphate + ?-D-ribose-1-methylphosphonate 5-phosphate | cytosol | - | phnM | -
Carbon-phosphorous lyase | ?-D-ribose-1-methylphosphonate 5-phosphate → Methane + 5-phospho-?-D-ribose 1,2-cyclic phosphate | cytosol | - | phnJ | -
5-phospho-?-D-ribosyl 1,2-cyclic phosphate phosphodiesterase | H2O + 5-phospho-?-D-ribose 1,2-cyclic phosphate → H+ + D-Ribose 1,5-bisphosphate | cytosol | - | phnP | -
Ribose-1,5-bisphosphokinase | ATP + D-Ribose 1,5-bisphosphate → ADP + 5-Phospho-alpha-D-ribose 1-diphosphate | cytosol | 2.7.4.23 | phnN | -
L-ascorbate 6-phosphate lactonase | L-ascorbate-6-phosphate + H2O → 3-keto-L-gulonate-6-phosphate + H+ | cytosol | 3.1.1.- | ulaG | -
3-keto-L-gulonate 6-phosphate decarboxylase | 3-keto-L-gulonate-6-phosphate + H+ → CO2 + L-Xylulose 5-phosphate | cytosol | 4.1.1.85 | ulaD or sgbH | -
L-xylulose 5-phosphate 3-epimerase | L-Xylulose 5-phosphate → L-Ribulose 5-phosphate | cytosol | 5.-.-.-, 5.1.3.22 | ulaE or sgbU | -
6-phospho-beta-glucosidase | 6-Phospho-beta-D-glucosyl-(1,4)-D-glucose + H2O → D-Glucose 6-phosphate + D-Glucose | cytosol | - | chbF or ascB or bglB | -
3,5-cyclic-nucleotide phosphodiesterase | Cyclic diguanosine monophosphate + H2O → 5-Phosphoguanylyl(3->5)guanosine + H+ | cytosol | - | pdeF or dosP or pdeH or pdeR or pdeL | -
7-?-hydroxysteroid dehydrogenase | Cholate c + Nicotinamide adenine dinucleotide → 3?,12?-dihydroxy-7-oxo-5?-cholan-24-oate + H+ + Nicotinamide adenine dinucleotide - reduced | cytosol | - | hdhA | -
Cinnamate dioxygenase | Trans-Cinnamate + H+ + Nicotinamide adenine dinucleotide - reduced + O2 → Cis-3-(3-carboxyethenyl)-3,5-cyclohexadiene-1,2-diol + Nicotinamide adenine dinucleotide | cytosol | 1.14.12.19 | hcaD and hcaE and hcaC and hcaF | -
2,3-dihydroxycinnamate dehydrogenase | Cis-3-(3-carboxyethenyl)-3,5-cyclohexadiene-1,2-diol + Nicotinamide adenine dinucleotide → 2,3-dihydroxicinnamic acid + H+ + Nicotinamide adenine dinucleotide - reduced | cytosol | 1.3.1.87 | hcaB | -
NADPH-dependent curcumin reductase | Curcumin + H+ + Nicotinamide adenine dinucleotide phosphate - reduced → Dihydrocurcumin + Nicotinamide adenine dinucleotide phosphate | cytosol | - | curA | -
NADPH-dependent dihydrocurcumin reductase | Dihydrocurcumin + H+ + Nicotinamide adenine dinucleotide phosphate - reduced → Nicotinamide adenine dinucleotide phosphate + Tetrahydrocurcumin | cytosol | - | curA | -
Cytidine hydrolase | Cytidine + H2O → Cytosine + D-Ribose | cytosol | 3.2.2.3, 3.2.2.8 | rihB or rihA or rihC | -
2,3-diaminopropionate amonnia lyase | 2,3-diaminopropionate + H2O → 2 Ammonium + Pyruvate | cytosol | 4.3.1.15 | ygeX | -
Chito-oligosaccharide mono-deacetylase | Diacetylchitobiose-6-phosphate + H2O → Acetate + N-monoacetylchitobiose 6'-phosphate | cytosol | - | chbG | -
Monoacetylchitobiose-6-phosphate hydrolase | H2O + N-monoacetylchitobiose 6'-phosphate → N-Acetyl-D-glucosamine 6-phosphate + D-Glucosamine | cytosol | - | chbF | -
Dihydropteridine reductase | 6,7-Dihydropteridine + 3 H+ + Nicotinamide adenine dinucleotide phosphate - reduced → Nicotinamide adenine dinucleotide phosphate + 5,6,7,8-tetrahydropteridine | cytosol | 1.5.1.34 | nfsB | -
Dihydropteridine reductase (NADH) | 6,7-Dihydropteridine + 3 H+ + Nicotinamide adenine dinucleotide - reduced → Nicotinamide adenine dinucleotide + 5,6,7,8-tetrahydropteridine | cytosol | 1.5.1.34 | nfsB | -
2,5-diketo-D-gluconate reductase | 2,5-diketo-D-gluconate + H+ + Nicotinamide adenine dinucleotide phosphate - reduced → 2-Dehydro-L-gulonate + Nicotinamide adenine dinucleotide phosphate | cytosol | - | dkgA or dkgB | -
2-Dehydro-L-gulonate reductase to gluconate (NADH) | 2-Dehydro-L-gulonate + H+ + Nicotinamide adenine dinucleotide - reduced → D-Gluconate + Nicotinamide adenine dinucleotide | cytosol | - | ghrB | -
5-keto-D-gluconate 5-reductase | D-Gluconate + Nicotinamide adenine dinucleotide ⇌ 5-Dehydro-D-gluconate + H+ + Nicotinamide adenine dinucleotide - reduced | cytosol | - | kduD or idnO | -
5-dehydro-D-gluconate reductase | 5-Dehydro-D-gluconate + H+ + Nicotinamide adenine dinucleotide phosphate - reduced → D-Gluconate + Nicotinamide adenine dinucleotide phosphate | cytosol | 1.1.1.69 | idnO | -
Gluconokinase | ATP + D-Gluconate → 6-Phospho-D-gluconate + ADP + H+ | cytosol | 2.7.1.12 | gntK or idnK | -
Phosphogluconate phosphatase | 6-Phospho-D-gluconate + H2O → D-Gluconate + Phosphate | cytosol | - | yieH or yqaB | -
L-idonate 5-dehydrogenase | 5-Dehydro-D-gluconate + H+ + Nicotinamide adenine dinucleotide - reduced ⇌ L-Idonate + Nicotinamide adenine dinucleotide | cytosol | 1.1.1.264, 1.1.1.366 | idnD | -
L-indonate 5-dehydrogenase (NADP) | 5-Dehydro-D-gluconate + H+ + Nicotinamide adenine dinucleotide phosphate - reduced → L-Idonate + Nicotinamide adenine dinucleotide phosphate | cytosol | 1.1.1.264 | idnD | -
2-Dehydro-L-gulonate reductase to gluconate (NADPH) | 2-Dehydro-L-gulonate + H+ + Nicotinamide adenine dinucleotide phosphate - reduced → D-Gluconate + Nicotinamide adenine dinucleotide phosphate | cytosol | - | ghrB | -
2-dehydro-L-gulonate reductase (NADH) | 2-Dehydro-L-gulonate + H+ + Nicotinamide adenine dinucleotide - reduced → L-Idonate + Nicotinamide adenine dinucleotide | cytosol | - | ghrB | -
2-dehydro-L-gulonate reductase (NADPH) | 2-Dehydro-L-gulonate + H+ + Nicotinamide adenine dinucleotide phosphate - reduced → L-Idonate + Nicotinamide adenine dinucleotide phosphate | cytosol | - | ghrB | -
2,5-diketo-D-gluconate reductase (NADH) | 2,5-diketo-D-gluconate + H+ + Nicotinamide adenine dinucleotide - reduced → 5-Dehydro-D-gluconate + Nicotinamide adenine dinucleotide | cytosol | - | ghrB | -
2,5-diketo-D-gluconate reductase (NADPH) | 2,5-diketo-D-gluconate + H+ + Nicotinamide adenine dinucleotide phosphate - reduced → 5-Dehydro-D-gluconate + Nicotinamide adenine dinucleotide phosphate | cytosol | 1.1.1.215 | ghrB | -
2,3 dioxo-L-gulonate reductase | 2,3-Dioxo-L-gulonate + H+ + Nicotinamide adenine dinucleotide - reduced → 3-Dehydro-L-gulonate + Nicotinamide adenine dinucleotide | cytosol | 1.1.1.130 | yiaK | -
3-keto-L-gulonate kinase | 3-Dehydro-L-gulonate + ATP → 3-keto-L-gulonate-6-phosphate + ADP + H+ | cytosol | 2.7.1.53 | lyxK | -
D(-)-tartrate dehydratase | D-tartrate → H2O + Oxaloacetate | cytosol | 4.2.1.81 | fumB | -
D-xylonate dehydratase | D-Xylonate ⇌ 2-dehydro-3-deoxy-D-arabinonate + H2O | cytosol | - | yagF or yjhG | -
Erythrose-4-phosphate phosphatase | D-Erythrose 4-phosphate + H2O → D-erythrose + Phosphate | cytosol | - | ybiV or hxpA or yqaB or yigL or hxpB | -
D-fructose 1-phosphate phosphatase | D-Fructose 1-phosphate + H2O → D-Fructose + Phosphate | cytosol | - | yqaB or hxpA or ybiV or yidA | -
L-fucose isomerase | L-Fucose ⇌ L-fuculose | cytosol | 5.3.1.3 | fucI | -
L-fuculokinase | ATP + L-fuculose → ADP + L-Fuculose 1-phosphate + H+ | cytosol | 2.7.1.51 | fucK | -
Fructose-1-phosphate kinase | ATP + D-Fructose 1-phosphate → ADP + D-Fructose 1,6-bisphosphate + H+ | cytosol | 2.7.1.56 | fruK | -
Fructoselysine 3-epimerase | Psicoselysine ⇌ Fructoselysine | cytosol | - | frlC | -
Fructoselysine Kinase | ATP + Fructoselysine → ADP + Fructoselysine Phosphate + H+ | cytosol | - | frlD | -
Glycerol-2-phosphate phosphatase | Glycerol 2-phosphate + H2O → Glycerol + Phosphate | cytosol | 3.1.3.19 | suhB | -
Glycerol 2-phosphate phosphatase (periplasmic) | Glycerol 2-phosphate + H2O → Glycerol + Phosphate | periplasm | 3.1.3.19 | aphA or phoA | -
Galactarate dehydratase | D-Galactarate → 5-Dehydro-4-deoxy-D-glucarate + H2O | cytosol | 4.2.1.42 | garD | -
5-dehydro-4-deoxyglucarate aldolase | 5-Dehydro-4-deoxy-D-glucarate → 2-Hydroxy-3-oxopropanoate + Pyruvate | cytosol | 4.1.2.20 | garL | -
Hydroxypyruvate isomerase | Hydroxypyruvate ⇌ 2-Hydroxy-3-oxopropanoate | cytosol | 5.3.1.22 | hyi | -
Tartronate semialdehyde reductase | 2-Hydroxy-3-oxopropanoate + H+ + Nicotinamide adenine dinucleotide - reduced ⇌ (R)-Glycerate + Nicotinamide adenine dinucleotide | cytosol | 1.1.1.60 | glxR or garR | -
L-galactonate oxidoreductase | L-Galactonate + Nicotinamide adenine dinucleotide → H+ + Nicotinamide adenine dinucleotide - reduced + D-Tagaturonate | cytosol | 1.1.1. | lgoD | -
Glucuronate isomerase (D-galacturonate) | D-Galacturonate ⇌ D-Tagaturonate | cytosol | 5.3.1.12 | uxaC | -
Tagaturonate reductase | D-Altronate + Nicotinamide adenine dinucleotide ⇌ H+ + Nicotinamide adenine dinucleotide - reduced + D-Tagaturonate | cytosol | 1.1.1.58 | uxaB | -
Galactonate dehydratase | D-Galactonate → 2-Dehydro-3-deoxy-D-galactonate + H2O | cytosol | 4.2.1.140, 4.2.1.6 | dgoD | -
2-dehydro-3-deoxygalactonokinase | 2-Dehydro-3-deoxy-D-galactonate + ATP → 2-Dehydro-3-deoxy-D-galactonate 6-phosphate + ADP + H+ | cytosol | 2.7.1.58, 2.7.1.178 | dgoK | -
Aldose-1-epimerase | Beta D-Galactose → D-Galactose | periplasm | 5.1.3.3 | galM | -
A-galactosidase (melibiose) | H2O + Melibiose → D-Galactose + D-Glucose | cytosol | 3.2.1.22 | melA | -
Galactokinase | ATP + D-Galactose ⇌ ADP + Alpha-D-Galactose 1-phosphate + H+ | cytosol | 2.7.1.6 | galK | -
Glucarate dehydratase | D-Glucarate → 5-Dehydro-4-deoxy-D-glucarate + H2O | cytosol | 4.2.1.40 | gudX or gudD | -
Galactitol-1-phosphate dehydrogenase | Galactitol 1-phosphate + Nicotinamide adenine dinucleotide ⇌ H+ + Nicotinamide adenine dinucleotide - reduced + D-Tagatose 6-phosphate | cytosol | 1.1.1.251 | gatD | -
Phosphofructokinase | ATP + D-Tagatose 6-phosphate → ADP + H+ + D-Tagatose 1,6-biphosphate | cytosol | 2.7.1.11, 2.7.1.144, 2.7.1.56 | pfkA | -
Hydroxyphenylacetyl-CoA thioesterase | 3,4-dihydroxyphenylacetyl-CoA + H2O → 3-4-Dihydroxyphenylacetate + Coenzyme A + H+ | cytosol | - | paaI | -
3-phosphohydroxypyruvate phosphatase | 3-Phosphohydroxypyruvate + H2O → Hydroxypyruvate + Phosphate | cytosol | - | nudL | -
Hydroxypyruvate reductase (NADH) | H+ + Hydroxypyruvate + Nicotinamide adenine dinucleotide - reduced → (R)-Glycerate + Nicotinamide adenine dinucleotide | cytosol | 1.1.1.26, 1.1.1.29, 1.1.1.81 | ghrA or ghrB | -
Hydroxypyruvate reductase (NADPH) | H+ + Hydroxypyruvate + Nicotinamide adenine dinucleotide phosphate - reduced → (R)-Glycerate + Nicotinamide adenine dinucleotide phosphate | cytosol | 1.1.1.79, 1.1.1.81 | ghrA or ghrB | -
Myo-Inositol:oxygen oxidoreductase | Myo-Inositol + O2 ⇌ D-Glucuronate + H2O + H+ | cytosol | 1.13.99.1 | yhiJ | -
Glucuronate isomerase (D-glucuronate) | D-Glucuronate ⇌ D-Fructuronate | cytosol | 5.3.1.12 | uxaC | -
Mannonate oxidoreductase | D-Mannonate + Nicotinamide adenine dinucleotide ⇌ D-Fructuronate + H+ + Nicotinamide adenine dinucleotide - reduced | cytosol | 1.1.1.57 | uxuB | -
B-galactosidase | H2O + Lactose → D-Galactose + D-Glucose | cytosol | 3.2.1.23, 3.2.1.108 | lacZ | -
B-galactosidase | H2O + Lactose → D-Galactose + D-Glucose | periplasm | 3.2.1.23, 3.2.1.108 | bglX | -
Lyxose isomerase | L-Lyxose → L-Xylulose | cytosol | 5.3.1.- | rhaA | -
L-xylulokinase | ATP + L-Xylulose → ADP + H+ + L-Xylulose 5-phosphate | cytosol | 2.7.1.53 | araB or lyxK | -
Malate decarboxylating oxidoreductase (decarboxylating) | D-Malate + Nicotinamide adenine dinucleotide → CO2 + Nicotinamide adenine dinucleotide - reduced + Pyruvate | cytosol | 1.1.1.83 | dmlA | -
2-O-alpha-mannosyl-6-phosphate-D-glycerate hydrolase | H2O + 2(alpha-D-Mannosyl-6-phosphate)-D-glycerate → (R)-Glycerate + D-Mannose 6-phosphate | cytosol | 3.2.1.170 | mngB | -
Mannose 6-phosphate phosphatase | H2O + D-Mannose 6-phosphate → D-Mannose + Phosphate | cytosol | - | ybiV or hxpB or yidA or yigL | -
Hexokinase (D-mannose:ATP) | ATP + D-Mannose → ADP + H+ + D-Mannose 6-phosphate | cytosol | 2.7.1.1, 2.7.1.7 | - | -
Phosphomannomutase | D-Mannose 1-phosphate ⇌ D-Mannose 6-phosphate | cytosol | 5.4.2.8 | cpsG | -
1-O-Methyl-Beta-D-glucuronidase | H2O + 1-O-methyl-Beta-D-glucuronate → D-Glucuronate + Methanol | cytosol | - | uidA | -
D-mannonate hydrolyase | D-Mannonate → 2-Dehydro-3-deoxy-D-gluconate + H2O | cytosol | 4.2.1.8 | uxuA | -
2-Oxobutanoate formate lyase | 2-Oxobutanoate + Coenzyme A → Formate + Propanoyl-CoA | cytosol | 2.3.1.54 | (pflA and pflB and grcA) or (pflA and pflB) or (pflA and tdcE) | -
Formyl-CoA Transferase | Formyl-CoA(4-) + Oxalate ⇌ Formate + Oxalyl-CoA | cytosol | 2.8.3.16 | frc | -
Oxalyl-CoA decarboxylase | H+ + Oxalyl-CoA → CO2 + Formyl-CoA(4-) | cytosol | 4.1.1.8 | oxc | -
Phosphoglycolate phosphatase | 2-Phosphoglycolate + H2O → Glycolate + Phosphate | cytosol | 3.1.3.18 | gph | -
Glycolate oxidase | Glycolate + Ubiquinone-8 → Glyoxylate + Ubiquinol-8 | cytosol | - | glcD and glcE and glcF | -
Glycolate oxidase | Glycolate + Menaquinone 8 → Glyoxylate + Menaquinol 8 | cytosol | - | glcD and glcE and glcF | -
Glycolate oxidase | 2-Demethylmenaquinone 8 + Glycolate → 2-Demethylmenaquinol 8 + Glyoxylate | cytosol | - | glcD and glcE and glcF | -
Phenylhydantoinase | Phenylhydantoin + H2O → Phenylureidoacetic acid | cytosol | - | hyuA | -
Phytase (periplasm) | 6 H2O + Myo-Inositol hexakisphosphate → Myo-Inositol + 6 Phosphate | periplasm | - | appA | -
Propane-1,2-diol:NADP+ 1-oxidoreductase | H+ + D-Lactaldehyde + Nicotinamide adenine dinucleotide phosphate - reduced → (R)-Propane-1,2-diol + Nicotinamide adenine dinucleotide phosphate | cytosol | 1.1.1 | yahK | -
Phosphopentomutase 2 (deoxyribose) | 2-Deoxy-D-ribose 1-phosphate ⇌ 2-Deoxy-D-ribose 5-phosphate | cytosol | 5.4.2.7 | deoB | -
Deoxyribose-phosphate aldolase | 2-Deoxy-D-ribose 5-phosphate → Acetaldehyde + Glyceraldehyde 3-phosphate | cytosol | 4.1.2.4 | deoC | -
Phenylpropanoate Dioxygenase | H+ + Nicotinamide adenine dinucleotide - reduced + O2 + Phenylpropanoate → Cis-3-(3-carboxyethyl)-3,5-cyclohexadiene-1,2-diol + Nicotinamide adenine dinucleotide | cytosol | 1.14.12.19 | hcaD and hcaE and hcaC and hcaF | -
2,3-dihydroxyphenylpropionate dehydrogenase | Cis-3-(3-carboxyethyl)-3,5-cyclohexadiene-1,2-diol + Nicotinamide adenine dinucleotide → 3-(2,3-Dihydroxyphenyl)propanoate + H+ + Nicotinamide adenine dinucleotide - reduced | cytosol | 1.3.1.87 | hcaB | -
Ribose 1-phosphokinase | ATP + Alpha-D-Ribose 1-phosphate → ADP + H+ + D-Ribose 1,5-bisphosphate | cytosol | - | - | -
Ribose 5-phosphate phosphatase | H2O + Alpha-D-Ribose 5-phosphate → Phosphate + D-Ribose | periplasm | - | aphA or phoA | -
L-rhamnonate dehydratase | L-rhamnonate ⇌ H2O + 2-dehydro-3-deoxy-L-rhamnonate | cytosol | - | rhmD | -
L-rhamnose isomerase | L-Rhamnose ⇌ L-Rhamnulose | cytosol | 5.3.1.14 | rhaA | -
Rhamnulokinase | ATP + L-Rhamnulose → ADP + H+ + L-Rhamnulose 1-phosphate | cytosol | 2.7.1.5 | rhaB | -
Ribulose-5-Phosphate Phosphatase | H2O + D-Ribulose 5-phosphate → Phosphate + D-Ribulose | cytosol | - | hxpA | -
Sulfoquinovosidase | H2O + 1-(?-D-sulfoquinovosyl)glycerol → Glycerol + Sulphoquinovose | cytosol | - | yihQ | -
Sulfoquinovose isomerase | Sulphoquinovose → 6-deoxy-6-sulphofructose | cytosol | - | yihS | -
6-deoxy-6-sulfofructose kinase | ATP + 6-deoxy-6-sulphofructose → ADP + H+ + 6-deoxy-6-sulphofructose 1-phosphate | cytosol | - | yihV | -
6-deoxy-6-sulfofructose-1-phosphate aldolase | 6-deoxy-6-sulphofructose 1-phosphate → Dihydroxyacetone phosphate + Sulpholactaldehyde | cytosol | - | yihT | -
3-sulfolactaldehyde reductase | H+ + Nicotinamide adenine dinucleotide - reduced + Sulpholactaldehyde → 2,3-Dihydroxypropane-1-sulfonate + Nicotinamide adenine dinucleotide | cytosol | - | yihU | -
L(+)-tartrate dehydratase | L-tartrate → H2O + Oxaloacetate | cytosol | 4.2.1.32 | ttdB and ttdA | -
Taurine dioxygenase | 2-Oxoglutarate + O2 + Taurine → Aminoacetaldehyde + CO2 + H+ + Sulfite + Succinate | cytosol | 1.14.11.17 | tauD | -
Alpha,alpha-trehalase (periplasm) | H2O + Trehalose → 2 D-Glucose | periplasm | 3.2.1.28 | treA | -
UDP-N-acetyl-D-galactosamine pyrophosphohydrolase (periplasm) | H2O + UDP-N-acetyl-D-galactosamine → N-Acetyl-D-galactosamine 1-phosphate + 2 H+ + UMP | periplasm | 3.6.1.45 | ushA | -
N-acetyl-D-galactosamine 1-phosphatase (periplasm) | N-Acetyl-D-galactosamine 1-phosphate + H2O → N-Acetyl-D-galactosamine + Phosphate | periplasm | 3.1.3.10 | - | -
UDP-N-acetyl-D-glucosamine pyrophosphohydrolase (periplasm) | H2O + UDP-N-acetyl-D-glucosamine → N-Acetyl-D-glucosamine 1-phosphate + 2 H+ + UMP | periplasm | 3.6.1.45 | ushA | -
N-acetyl-D-glucosamine 1-phosphatase (periplasm) | N-Acetyl-D-glucosamine 1-phosphate + H2O → N-Acetyl-D-glucosamine + Phosphate | periplasm | 3.1.3.10 | - | -
UDPgalactose pyrophosphohydrolase | H2O + UDPgalactose → Alpha-D-Galactose 1-phosphate + 2 H+ + UMP | periplasm | 3.6.1.45 | ushA | -
D-galactose 1-phosphatase | Alpha-D-Galactose 1-phosphate + H2O → D-Galactose + Phosphate | periplasm | 3.1.3.94 | agp | -
UDPglucose pyrophosphohydrolase | H2O + UDPglucose → D-Glucose 1-phosphate + 2 H+ + UMP | periplasm | 3.6.1.8, 3.6.1.45, 3.6.1.9 | ushA | -
UDP-D-glucuronate pyrophosphohydrolase (periplasm) | H2O + UDP-D-glucuronate → D-Glucuronate 1-phosphate + 2 H+ + UMP | periplasm | - | ushA | -
Glucuronate 1-phosphate phosphatase (periplasm) | D-Glucuronate 1-phosphate + H2O → D-Glucuronate + Phosphate | periplasm | - | - | -
Ureidoglycolate dehydrogenase | Nicotinamide adenine dinucleotide + (-)-Ureidoglycolate → H+ + Nicotinamide adenine dinucleotide - reduced + Oxalureate | cytosol | 1.1.1.154, 1.1.1.350 | allD | -
Uridine hydrolase | H2O + Uridine → D-Ribose + Uracil | cytosol | 3.2.2.3 | rihB or rihA or rihC | -
Xylose isomerase | D-Xylose ⇌ D-Xylulose | cytosol | 5.3.1.5 | xylA | -
Xylulokinase | ATP + D-Xylulose → ADP + H+ + D-Xylulose 5-phosphate | cytosol | 2.7.1.17 | araB or xylB | -
Gamma-glutamyl-gamma aminobutyric acid dehydrogenase | Gamma-glutamyl-gamma-butyraldehyde + H2O + Nicotinamide adenine dinucleotide phosphate ⇌ Gamma-glutamyl-gamma aminobutyric acid + 2 H+ + Nicotinamide adenine dinucleotide phosphate - reduced | cytosol | 1.2.1.- | puuC | -
Gamma-glutamyl-gamma-aminobutyric acid hydrolase | Gamma-glutamyl-gamma aminobutyric acid + H2O → 4-Aminobutanoate + L-Glutamate | cytosol | 3.5.1.94 | puuD | -
Gamma glutamyl putrescine synthase | ATP + L-Glutamate + Putrescine → ADP + Gamma-glutamyl-putrescine + H+ + Phosphate | cytosol | 6.3.1.11 | puuA | -
Gamma glutamyl putrescine oxidase | Gamma-glutamyl-putrescine + H2O + O2 → Gamma-glutamyl-gamma-butyraldehyde + Hydrogen peroxide + Ammonium | cytosol | - | puuB | -